microRNA: hsa-miR-4786-5p
Species: Homo sapiens
Database: miRTarBase
Content: experimentally tested microRNA to target interactions; genes are those of the organism named

Weak evidence from HITS-CLIP, PMID 19536157 (9):
- YTHDC1 (YTH N6-methyladenosine RNA binding protein C1)
- TRIM17 (tripartite motif containing 17)
- TFDP2 (transcription factor Dp-2)
- ELOVL7 (ELOVL fatty acid elongase 7)
- MOB3A (MOB kinase activator 3A)
- FGG (fibrinogen gamma chain)
- RRP8 (ribosomal RNA processing 8)
- IFNGR2 (interferon gamma receptor 2)
- SLFN5 (schlafen family member 5)

Weak evidence from HITS-CLIP, PMID 23313552 (74):
ACOT13, AEN, AGXT2, ALG10B, ALG14, APOC3, ARHGEF18, ARSB, ATXN3, BZW1, CCSER2, CGAS, CLCC1, COX6A1, COX6A1P2, CPT1A, CRNKL1, CTSS, DCTN6, DCUN1D5, DTWD2, DYRK2, ELP3, ENAH, ENPP1,
EXOSC2, FPR1, FYTTD1, GGA2, GGCX, GNL3L, HAUS5, IHO1, ITPRIPL2, LHX4, LRTOMT, LUZP2, MAG, MAST3, MICA, MMP17, MOB1B, MTFMT, MYO10, NOA1, NUDT7, NUP205, ORAI2, ORC6, OTUD3,
PAPOLG, PCDHB11, PDXK, PHAX, PM20D2, PNPO, PURB, QPCTL, RBM28, RNF115, RNF24, SLC25A34, TBC1D15, TNFRSF10B, TRIM45, UBE2B, UBE2D3, USP6NL, WDR77, ZNF264, ZNF460, ZNF652, ZSCAN22, ZSWIM7

Weak evidence from HITS-CLIP, PMID 23706177 (1):
OGFRL1

Weak evidence from HITS-CLIP, PMID 23824327 (29):
- AMDHD2 (amidohydrolase domain containing 2)
- ATP6V0E1 (ATPase H+ transporting V0 subunit e1)
- BLOC1S5 (biogenesis of lysosomal organelles complex 1 subunit 5)
- C14orf180 (chromosome 14 open reading frame 180)
- DNAJC10 (DnaJ heat shock protein family (Hsp40) member C10)
- FOSL2 (FOS like 2, AP-1 transcription factor subunit)
- GTF2F1 (general transcription factor IIF subunit 1)
- HASPIN (histone H3 associated protein kinase)
- IL17REL (interleukin 17 receptor E like)
- MCCC2 (methylcrotonyl-CoA carboxylase subunit 2)
- MCUR1 (mitochondrial calcium uniporter regulator 1)
- MORN4 (MORN repeat containing 4)
- MRO (maestro)
- NRXN3 (neurexin 3)
- NT5DC3 (5'-nucleotidase domain containing 3)
- PAPLN (papilin, proteoglycan like sulfated glycoprotein)
- PTGES3L (prostaglandin E synthase 3 like)
- RAD51 (RAD51 recombinase)
- SFR1 (SWI5 dependent homologous recombination repair protein 1)
- SFT2D2 (SFT2 domain containing 2)
- SLC10A6 (solute carrier family 10 member 6)
- SLC25A2 (solute carrier family 25 member 2)
- TMEM59 (transmembrane protein 59)
- TTPAL (alpha tocopherol transfer protein like)
- VPS8 (VPS8 subunit of CORVET complex)
- WEE1 (WEE1 G2 checkpoint kinase)
- ZNF273 (zinc finger protein 273)
- ZNF486 (zinc finger protein 486)
- ZNF554 (zinc finger protein 554)

Weak evidence from HITS-CLIP, PMID 24906430 (2):
- BICD2 (BICD cargo adaptor 2)
- ABCF3 (ATP binding cassette subfamily F member 3)

Weak evidence from HITS-CLIP, PMID 27418678 (3):
- MPI (mannose phosphate isomerase)
- EI24 (EI24 autophagy associated transmembrane protein)
- ZFP69B (ZFP69 zinc finger protein B)

Weak evidence from PAR-CLIP, PMID 20371350 (6):
AP3S2, ZNF714, PCYT2, ARPIN-AP3S2, ELOA, NBPF12

Weak evidence from PAR-CLIP, PMID 21572407 (13):
- PAICS (phosphoribosylaminoimidazole carboxylase and phosphoribosylaminoimidazolesuccinocarboxamide synthase)
- SH3RF2 (SH3 domain containing ring finger 2)
- ZC3HAV1 (zinc finger CCCH-type containing, antiviral 1)
- AHCYL2 (adenosylhomocysteinase like 2)
- PEX2 (peroxisomal biogenesis factor 2)
- GFPT1 (glutamine--fructose-6-phosphate transaminase 1)
- ZNF280B (zinc finger protein 280B)
- AOPEP (aminopeptidase O (putative))
- WDR13 (WD repeat domain 13)
- MAGI3 (membrane associated guanylate kinase, WW and PDZ domain containing 3)
- PEX26 (peroxisomal biogenesis factor 26)
- KPNA4 (karyopherin subunit alpha 4)
- APP (amyloid beta precursor protein)

Weak evidence from PAR-CLIP, PMID 22012620 (7):
PHACTR4, ZDHHC8, PAK2, SLC1A4, ZNF468, YWHAE, KLF2

Weak evidence from PAR-CLIP, PMID 22100165 (8):
SANBR, KLHL11, ALG13, RAB3GAP1, PDE6D, PLEKHG4B, POLI, SLC7A6OS

Weak evidence from PAR-CLIP, PMID 22291592 (1):
- IFNE (interferon epsilon)

Weak evidence from PAR-CLIP, PMID 23446348 (11):
C18orf32, CEP97, COX6B1, GTF3C6, PRKAR2A, PRR12, S1PR2, SF3B3, URGCP, ZNF431, ZNF573

Weak evidence from PAR-CLIP, PMID 23592263 (25):
- AGXT (alanine--glyoxylate aminotransferase)
- MAVS (mitochondrial antiviral signaling protein)
- JOSD1 (Josephin domain containing 1)
- DOCK11 (dedicator of cytokinesis 11)
- TBC1D19 (TBC1 domain family member 19)
- ZNF324B (zinc finger protein 324B)
- HEATR3 (HEAT repeat containing 3)
- LDLR (low density lipoprotein receptor)
- LZIC (leucine zipper and CTNNBIP1 domain containing)
- TCEA3 (transcription elongation factor A3)
- MSMO1 (methylsterol monooxygenase 1)
- TLE3 (TLE family member 3, transcriptional corepressor)
- LRP3 (LDL receptor related protein 3)
- AFF2 (ALF transcription elongation factor 2)
- TMEM170B (transmembrane protein 170B)
- EHD1 (EH domain containing 1)
- OSBPL2 (oxysterol binding protein like 2)
- MAPKAPK5 (MAPK activated protein kinase 5)
- PDE11A (phosphodiesterase 11A)
- CA6 (carbonic anhydrase 6)
- BDNF-AS (BDNF antisense RNA)
- SIRAL2 (SIR2 antiphage like 2)
- HOXD3 (homeobox D3)
- STX6 (syntaxin 6)
- GSPT1 (G1 to S phase transition 1)

Weak evidence from PAR-CLIP, PMID 26701625 (14):
- EREG (epiregulin)
- SLC37A2 (solute carrier family 37 member 2)
- HDGF (heparin binding growth factor)
- NUDT3 (nudix hydrolase 3)
- PLEKHM1 (pleckstrin homology and RUN domain containing M1)
- NFIC (nuclear factor I C)
- SHANK3 (SH3 and multiple ankyrin repeat domains 3)
- GRAMD1B (GRAM domain containing 1B)
- LY75 (lymphocyte antigen 75)
- PELP1 (proline, glutamate and leucine rich protein 1)
- CD302 (CD302 molecule)
- EIF1AD (eukaryotic translation initiation factor 1A domain containing)
- LY75-CD302 (LY75-CD302 readthrough)
- DGCR8 (DGCR8 microprocessor complex subunit)

Weak evidence from PAR-CLIP, PMID 27292025 (63):
GINM1 RRP15 ATP6V0A2 CD300LD FUS RMDN1 KDELR1 GPI SGTB FKBP5 WDR76 CD3D WHAMM NLRC3 TMT1A SNIP1 TMED10 ADA2 PSD4 PTGIS PLEKHG2 COLGALT1 CCNT1 PRIM1 TTC28
NANOG SP140L OCLN ORC2 ZNF878 SMIM17 FBXL3 PADI4 MELK TYRO3 PROSER2 TMEM154 PRECSIT NCLN GON7 C1GALT1C1 SCARA3 IMP4 PLEKHG3 ZNF490 MDM2 PDK3 ATIC RPL12 CCDC8
ZBTB8A CARD8 KIF18B KIAA0513 PIK3CD QPCT CTH NCKIPSD PGAP1 AIG1 ZMAT2 SLC48A1 PDE7A
